CREB3L4 (cAMP responsive element binding protein 3 like 4)
Homo sapiens, CollecTRI

Content: signed transcription factor to target gene interactions collected from curated and text-mined resources

Activated targets (1):
- HSPA5 (heat shock protein family A (Hsp70) member 5): GOA; PMID 16236796

Targets with no sign in the literature, counted as activated by default (2):
- CREB3L4 (cAMP responsive element binding protein 3 like 4): ExTRI; PMID 16595651
- DNAJC12 (DnaJ heat shock protein family (Hsp40) member C12): TRRUST; PMID 24122553
